Target: COX8C
Organism: Homo sapiens
Identifier: Q7Z4L0
Protein name: Cytochrome c oxidase subunit 8C, mitochondrial

Regulation collected from pathway and interaction resources:
- FOXP3 (Forkhead box protein P3) regulates transcription of COX8C [HTRIdb; PMID 20554955]

Intercellular roles and location: intracellular, transmembrane, transmembrane predicted